Reaction: alpha,alpha-trehalose (MNXM1364185) + octadecanoate (MNXM236) + 4 Tri-methyl lignoceric acid (MNXM4851) = Penta-acyl trehalose (MNXM8996) + 5 H2O (WATER)
Not balanced or not checked.
Compounds:
- alpha,alpha-trehalose (MNXM1364185; chebi:16551), C12H22O11, charge 0, SMILES OC[C@H]1O[C@H](O[C@H]2O[C@H](CO)[C@@H](O)[C@H](O)[C@H]2O)[C@H](O)[C@@H](O)[C@@H]1O
- octadecanoate (MNXM236; chebi:25629), C18H35O2, charge -1, SMILES CCCCCCCCCCCCCCCCCC(=O)[O-]
- Tri-methyl lignoceric acid (MNXM4851; biggM:tamlgnc)
- Penta-acyl trehalose (MNXM8996; biggM:pat)
- H2O (WATER; mnx:WATER), H2O, charge 0, SMILES [H]O[H]

The same reaction in each source database:
- ModelSEED: TRHL + ocdca + 4 tri-methyl lignoceric acid = 5 H2O + penta-acyl trehalose

Names: penta-acyl-trehalose-synthesis; PATS; penta-acyl trehalose synthesis

Source identifiers: ModelSEED rxn10736
MetaNetX MNXR102386
